# HIRA (histone cell cycle regulator)

Organism: Homo sapiens
Source: TRRUST v2
Content: regulatory links found by sentence-based text mining and checked by hand

Repressed targets (1):
- PLB1 (phospholipase B1): PMID 9809417
